3-methylbutanoyl-CoA:enzyme N6-(dihydrolipoyl)lysine S-(3-methylbutanoyl)transferase
KEGG reaction R04097

[Equation]
3-Methylbutanoyl-CoA + Enzyme N6-(dihydrolipoyl)lysine <=> CoA + [Dihydrolipoyllysine-residue (2-methylpropanoyl)transferase] S-(3-methylbutanoyl)dihydrolipoyllysine

[Compounds]
CoA (C00010, C21H36N7O16P3S)
3-Methylbutanoyl-CoA (C02939, C26H44N7O17P3S)
Enzyme N6-(dihydrolipoyl)lysine (C15973, C8H16NOS2R)
[Dihydrolipoyllysine-residue (2-methylpropanoyl)transferase] S-(3-methylbutanoyl)dihydrolipoyllysine (C15975, C13H24NO2S2R)

[Substrate-product pairs]
CoA / 3-Methylbutanoyl-CoA (RC00004)
Enzyme N6-(dihydrolipoyl)lysine / [Dihydrolipoyllysine-residue (2-methylpropanoyl)transferase] S-(3-methylbutanoyl)dihydrolipoyllysine (RC00004)
3-Methylbutanoyl-CoA / [Dihydrolipoyllysine-residue (2-methylpropanoyl)transferase] S-(3-methylbutanoyl)dihydrolipoyllysine (RC02727)

[Pathways]
Valine, leucine and isoleucine degradation (map00280)
Lipoic acid metabolism (map00785)
Metabolic pathways (map01100)

[Modules]
Leucine degradation, leucine => acetoacetate + acetyl-CoA (M00036)

[Enzymes]
dihydrolipoyllysine-residue (2-methylpropanoyl)transferase (EC 2.3.1.168)

[Orthologs]
2-oxoisovalerate dehydrogenase E2 component (dihydrolipoyl transacylase) (DBT, bkdB, K09699): human DBT; Arabidopsis BCE2

[Comment]
3-methyl-2-oxobutanoate dehydrogenase complexes:3-methyl-2-oxobutanoate dehydrogenase
a part of multi-step reaction (see R01702+R04097+R07618, possibly identical to R01651)
following after R01702
